The extrinsic and intrinsic apoptotic pathways, as well as the inhibitory effect of various IAPs on pro-apoptotic molecules
Overcoming chemotherapy drug resistance by targeting inhibitors of apoptosis proteins (IAPs). Rama Rathore, et al. Apoptosis. 2017;22(7):898-919. PMC5486846, F1

Schematic illustration of the extrinsic and intrinsic apoptotic pathways, as well as the inhibitory effect of various IAPs on pro-apoptotic molecules. Extrinsic apoptotic pathway initiated by binding of death ligands, such as FasL or tumor necrosis factor (TNF) to death receptors located on the plasma membrane. This reaction is followed by the recruitment and binding of molecules like Fas-associated death domain protein (FADD) or tumor necrosis factor receptor type 1-associated death domain protein (TRADD) to the cytosolic domain of death receptors. Death-inducing signaling complex (DISC) is formed by death receptor, FADD and caspase 8. DISC formation initiates the signal transduction that culminates in apoptosis via caspase 3/7 activation. Active caspases can enhance apoptosis via cleavage of Bid to tBid; a cross-talk facilitator that mediates the mitochondrial amplification loop. The truncated Bid (t-Bid) promotes the release of cytochrome c, via Bax, in mitochondria. The intrinsic pathway, is initiated within at the outer mitochondrial membrane (OMM) in response to cellular stress. As a result, these mediate mitochondrial permeability via interaction ‘pro-apoptotic’ Bcl-2 proteins to stimulate release of cytochrome c and SMAC, which bind and inhibit IAPs. Cytochrome c, Apaf-1 and ATP binds to pro caspase 9 leading to apoptosome formation and activation of caspase 9, which in turn activate caspase 3 permitting the cell to proceed to apoptosis. IAPs are endogenous inhibitors of apoptosis identified in humans. The family members XIAP, cIAP1, cIAP2, NAIP, Livin and Survivin and BRUCE can bind caspases to block apoptosis. Importantly, their dysregulated expression is associated with cancer and chemoresistance

Automatic matches of the figure's words to Homo sapiens gene names (unchecked): TNF, TRADD, FADD, BID, NAIP, XIAP
